methylamine degradation I

Organisms with evidence: Paracoccus versutus, Methylophilus methylotrophus W3A1, Methylorubrum extorquens AM1, Paracoccus denitrificans
Source: MetaCyc

Reactions in order:
1. methylamine + H2O + 2 oxidized amicyanin => formaldehyde + ammonium + 2 reduced amicyanin + 2 H+ (EC 1.4.9.1; RXN-2841)
   enzyme: methylamine dehydrogenase [Paracoccus versutus], encoded by madA (P23006) + madB (P22641); cofactors: tryptophan tryptophylquinone; inhibited by semicarbazide; located in periplasm (sensu Gram-negative Bacteria)
   enzyme: methylamine dehydrogenase [Methylophilus methylotrophus], encoded by mauB (Q59542) + mauA (Q59543); cofactors: tryptophan tryptophylquinone; inhibited by hydroxylamine, hydrazine, semicarbazide
   enzyme: methylamine dehydrogenase, gene not recorded (protein methylamine dehydrogenase large subunit + methylamine dehydrogenase small subunit); cofactors: tryptophan tryptophylquinone; inhibited by cuprizone, semicarbazide, isoniazid, Hg2+
   enzyme: methylamine dehydrogenase [Methylobacterium extorquens], encoded by mauB (MexAM1_META1p2770) + mauA (MexAM1_META1p2773); cofactors: tryptophan tryptophylquinone
   enzyme: methylamine dehydrogenase [Paracoccus denitrificans], encoded by mauB (P29894) + mauA (P22619); cofactors: tryptophan tryptophylquinone; inhibited by cuprizone, isoniazid, semicarbazide, Hg2+; located in periplasm (sensu Gram-negative Bacteria)

Genes (4): madA, madB, mauB, mauA

Identifier: PWY-6967
Synonyms: methylotrophy
Pathway class: Methylamine Degradation
Expected taxonomic range: Pseudomonadota
